MNXR115158: dolichyl-phosphate mannose synthase

Reaction: GDP (MNXM1103285) + a dolichyl beta-D-mannosyl phosphate (MNXM733599) = GDP-alpha-D-mannose (MNXM1104188) + C80 dolichol phosphate (MNXM731232)
Mass and charge balanced.
Compounds:
- GDP (MNXM1103285; chebi:58189), C10H12N5O11P2, charge -3, SMILES NC1=NC2=C(N=CN2[C@@H]2O[C@H](COP(=O)([O-])OP(=O)([O-])[O-])[C@@H](O)[C@H]2O)C(=O)N1
- a dolichyl beta-D-mannosyl phosphate (MNXM733599; metacycM:CPD-171), C86H142O9P, charge -1, SMILES CC(C)=CCC/C(C)=C/CC/C(C)=C/CC/C(C)=C\CC/C(C)=C\CC/C(C)=C\CC/C(C)=C\CC/C(C)=C\CC/C(C)=C\CC/C(C)=C\CC/C(C)=C\CC/C(C)=C\CC/C(C)=C\CC/C(C)=C\CC/C(C)=C\CCC(C)CCOP(=O)([O-])O[C@@H]1O[C@H](CO)[C@@H](O)[C@H](O)[C@@H]1O
- GDP-alpha-D-mannose (MNXM1104188; chebi:57527), C16H23N5O16P2, charge -2, SMILES NC1=NC2=C(N=CN2[C@@H]2O[C@H](COP(=O)([O-])OP(=O)([O-])O[C@H]3O[C@H](CO)[C@@H](O)[C@H](O)[C@@H]3O)[C@@H](O)[C@H]2O)C(=O)N1
- C80 dolichol phosphate (MNXM731232; metacycM:CPD-17833), C80H131O4P, charge -2, SMILES CC(C)=CCC/C(C)=C/CC/C(C)=C/CC/C(C)=C\CC/C(C)=C\CC/C(C)=C\CC/C(C)=C\CC/C(C)=C\CC/C(C)=C\CC/C(C)=C\CC/C(C)=C\CC/C(C)=C\CC/C(C)=C\CC/C(C)=C\CC/C(C)=C\CCC(C)CCOP(=O)([O-])[O-]
EC numbers: 2.4.1.83 (dolichyl-phosphate beta-D-mannosyltransferase)

The same reaction in each source database:
- MetaCyc 2.4.1.83-RXN: GDP-alpha-D-mannose + a dolichyl phosphate => a dolichyl beta-D-mannosyl phosphate + GDP
- ModelSEED rxn17615 (dolichyl-phosphate mannose synthase; 2.4.1.83-RXN.c; GDP-Man:DolP mannosyltransferase; GDP-mannose-dolichol phosphate mannosyltransferase; GDP-mannose-dolichylmonophosphate mannosyltransferase; GDP-mannose:dolichyl-phosphate beta-D-mannosyltransferase; GDP-mannose:dolichyl-phosphate mannosyltransferase; dolichol phosphate mannose synthase; dolichyl mannosyl phosphate synthase; dolichyl phosphate mannosyltransferase; dolichyl-phosphate beta-D-mannosyltransferase; dolichyl-phospho-mannose synthase; guanosine diphosphomannose-dolichol phosphate mannosyltransferase; mannosylphosphodolichol synthase; mannosylphosphoryldolichol synthase): H+ + GDP-mannose + DOLICHOLP = GDP + CPD-171
- ModelSEED rxn17616 (dolichyl-phosphate mannose synthase; 2.4.1.83-RXN.r; GDP-Man:DolP mannosyltransferase; GDP-mannose-dolichol phosphate mannosyltransferase; GDP-mannose-dolichylmonophosphate mannosyltransferase; GDP-mannose:dolichyl-phosphate beta-D-mannosyltransferase; GDP-mannose:dolichyl-phosphate mannosyltransferase; dolichol phosphate mannose synthase; dolichyl mannosyl phosphate synthase; dolichyl phosphate mannosyltransferase; dolichyl-phosphate beta-D-mannosyltransferase; dolichyl-phospho-mannose synthase; guanosine diphosphomannose-dolichol phosphate mannosyltransferase; mannosylphosphodolichol synthase; mannosylphosphoryldolichol synthase): H+ + GDP-mannose + DOLICHOLP = GDP + CPD-171
